Reaction: Reduced acceptor + (3E)-3,4-didehydrorhodopin = rhodopin + Acceptor
Not balanced or not checked.
Compounds:
- Reduced acceptor (MNXM1102419; keggC:C00030)
- (3E)-3,4-didehydrorhodopin (MNXM3123; chebi:62481), C40H56O, charge 0, SMILES CC(C)=CCC/C(C)=C/C=C/C(C)=C/C=C/C(C)=C/C=C/C=C(C)/C=C/C=C(C)/C=C/C=C(C)/C=C/CC(C)(C)O
- rhodopin (MNXM1338; chebi:35331), C40H58O, charge 0, SMILES CC(C)=CCC/C(C)=C/C=C/C(C)=C/C=C/C(C)=C/C=C/C=C(C)/C=C/C=C(C)/C=C/C=C(\C)CCCC(C)(C)O
- Acceptor (MNXM8975; keggC:C00028)

The same reaction in each source database:
- KEGG: 1-Hydroxy-1,2-dihydrolycopene + Acceptor <=> 3,4-Dehydrorhodopin + Reduced acceptor

Names: 1-hydroxy-1,2-dihydrolycopene:acceptor oxidoreductase; 1-hydroxycarotenoid 3,4-desaturase
EC numbers: 1.3.99.27 (1-hydroxycarotenoid 3,4-desaturase)
Source identifiers: KEGG R07520
MetaNetX MNXR111141
